Relations of Homo sapiens ERRFI1 in Comparative Toxicogenomics Database, through Pathway Commons
Gene-to-gene relations here were derived automatically, often by joining two papers through a shared chemical. They need not mean that one gene acts on the other.

ERRFI1 controls expression of KRBOX1 [PMID 28688920]; TNF [PMID 32583487]; UCHL1 [PMID 28688920].
ERRFI1 has its expression controlled by GPER1 [PMID 19153601]; MIR152 [PMID 32583487]; NOG [PMID 27188386]; TGFB1 [PMID 30165855].
ERRFI1 is affected by (-)-epigallocatechin 3-gallate [PMID 22079256]; 17beta-estradiol [PMID 19153601, 19167446, 20667977, 20826375, 21185374, 30165855 and 1 more]; 17beta-hydroxy-5alpha-androstan-3-one [PMID 29581250]; 2,3,7,8-tetrachlorodibenzodioxine [PMID 16960034, 26238291]; 2-deoxy-D-glucose [PMID 33770205]; 2-methylcholine [PMID 21179406]; 5-aza-2'-deoxycytidine [PMID 17785578]; Arsenic Trioxide [PMID 20458559]; Copper [PMID 20971185]; Enterolactone [PMID 19167446]; Lactic Acid [PMID 30851411]; N(alpha)-methyl-L-tryptophan [PMID 31054353]; Polystyrenes [PMID 25102311]; Resveratrol [PMID 19167446]; acrylamide [PMID 32763439]; afimoxifene [PMID 19153601]; aflatoxin B1 [PMID 27153756, 33354967]; all-trans-retinoic acid [PMID 21934132, 23724009]; aristolochic acid A [PMID 33212167]; arsenite(3-) [PMID 23974009]; benzo[a]pyrene [PMID 19770486, 21569818, 26238291, 27901495, 32234424]; benzo[a]pyrene diol epoxide I [PMID 19150397, 20382639]; bisphenol A [PMID 25594700, 29275510]; bleomycin A2 [PMID 33770205]; cadmium atom [PMID 21120746].
ERRFI1 is affected by caffeine [PMID 35688186]; calcitriol [PMID 21592394]; cannabidiol [PMID 33244087]; carbamazepine [PMID 25979313]; chloropicrin [PMID 26352163, 28476498]; cisplatin [PMID 19561079]; copper(II) sulfate [PMID 19549813]; coumestrol [PMID 19167446]; cyclosporin A [PMID 19770486, 20106945, 25562108]; cylindrospermopsin [PMID 24921660]; dexamethasone [PMID 1472065, 22733784, 25047013, 25851902]; dicrotophos [PMID 28302478]; dioxygen [PMID 26516004]; dorsomorphin [PMID 27188386]; doxorubicin [PMID 29803840]; ethanol [PMID 29432896]; formaldehyde [PMID 20655997]; hydroxyurea [PMID 33770205]; iron dichloride [PMID 35984750]; leflunomide [PMID 28988120]; lipopolysaccharide [PMID 32583487]; methylisothiazolinone [PMID 31629900]; mocetinostat [PMID 33770205]; paracetamol [PMID 21420995]; perfluorooctane-1-sulfonic acid [PMID 27153767].
ERRFI1 is affected by perfluorooctanoic acid [PMID 25868421]; phenobarbital [PMID 19159669, 23091169]; potassium chromate [PMID 22079256]; progesterone [PMID 20864642, 21795739, 23018184]; sodium arsenite [PMID 28595984, 34032870]; tacedinaline [PMID 33770205]; testosterone [PMID 21592394]; trichostatin A [PMID 17940511, 26272509, 27188386]; troglitazone [PMID 19140230]; urethane [PMID 28818685]; valproic acid [PMID 17292431, 25979313, 29154799]; vanadyl sulfate [PMID 16330358].